MRPL40 (SGD:S000006094)
Organism: Saccharomyces cerevisiae S288C
Type: Gene Ontology causal activity model

Annotated activities:
- MRPL40 acts in mitochondrial translation [curator inference: PMID 9151978]
- MRPL40 has structural constituent of ribosome [direct assay: PMID 9151978]
Other statements:
- MRPL40 (located in mitochondrion) [high throughput direct assay: PMID 16823961]
- MRPL40 (part of mitochondrial large ribosomal subunit) [direct assay: PMID 12392552]